Type: protein
Organism: Homo sapiens

Targets:
- [this protein] up-regulates Differentiation (phenotype) (indirect). PMID 25230753
- [this protein] up-regulates the activity of ERK1/2 (protein family) by phosphorylation. PMID 20219869

Regulator: CCR1
Identifier: P32246
Protein name: C-C chemokine receptor type 1